MNXR162304: Protoporphyrinogen oxidase(anaerobic),mitochondrial

Reaction: 3 NADH (MNXM10) + protoporphyrin IX (MNXM1364476) + 3 H(+) (MNXM1) = protoporphyrinogen IX (MNXM351) + 3 NAD(+) (MNXM8)
Mass and charge balanced.

The same reaction in each source database:
- BiGG PPPGO5m (Protoporphyrinogen oxidase(anaerobic),mitochondrial): 3 H+ + 3 Nicotinamide adenine dinucleotide - reduced + Protoporphyrin = 3 Nicotinamide adenine dinucleotide + Protoporphyrinogen IX
